Organism: Saccharomyces cerevisiae
Source: iPTMnet
Note: the organism is that of the substrates

Substrates (phosphorylation sites) (1):
- SPC29 (Spc29p): S70 (PhosphoGRID); PMID 21177495

Enzyme: ISR1
